Pathway figure: Inhibition of MAPK and NFKB signaling pathways by YopJ effectors produced by animal pathogens
Paper: YopJ Family Effectors Promote Bacterial Infection through a Unique Acetyltransferase Activity. Ka-Wai Ma, et al. Microbiol Mol Biol Rev. 2016 Dec;80(4):1011-1027. PMC5116873, F4

Caption: Inhibition of MAPK and NF-κB signaling pathways by YopJ effectors produced by animal pathogens. The Yersinia effector YopJ, the Salmonella enterica effector AvrA, and the Vibrio parahaemolyticus effector VopA directly target specific immune-related kinases in the MAPK and NF-κB signaling pathways and modify them through acetylation. Common targets of these effectors include MAPKKs and IKKβ, which are acetylated on Ser and Thr residues in the activation loop and/or ATP-binding pocket. The MAPKKK TAK1 is also targeted by YopJ. As a result, these effectors inhibit target kinases and suppress the subsequent activation of inflammatory responses. The Aeromonas salmonicida effector AopP suppresses the NF-κB pathway by an unknown mechanism. By suppressing the NF-κB pathway, YopJ effectors inhibit the activation of the inflammatory response and induce apoptosis in macrophages.
